Organism: Homo sapiens
Category: Metabolite Pathway / Drug Action

Description
Ranolazine is an anti-anginal drug used for the treatment of chronic angina. It can be found under the brand names Aspruzyo Sprinkle and Ranexa. Chronic angina is a common cardiovascular condition affecting millions worldwide and causes significant disability while interfering with daily activities. Ranolazine is a well-tolerated piperazine derivative used for the management of this condition, offering relief from uncomfortable and debilitating symptoms. It can be used alone or in conjunction with nitrates, beta-blockers, angiotensin receptor blockers, anti-platelet drugs, calcium channel blockers, lipid-lowering drugs, and ACE inhibitors. Myocardial ischemia exerts effects on adenosine triphosphate flux, leading to a decrease in the energy available for contraction and relaxation of the heart muscle. Electrolyte balance of sodium and potassium is necessary for maintaining normal cardiac contraction and relaxation. Disruption of adequate sodium and potassium electrolyte balance leads to excessively high concentrations of sodium and calcium, which likely interferes with oxygen supply to the heart muscle. This imbalance eventually leads to angina symptoms of chest pain or pressure, nausea, and dizziness, among others. The mechanism of action for ranolazine is not fully understood. At therapeutic concentrations, it can inhibit the cardiac late sodium 205 current (INa), which may affect the electrolyte balance in the myocardium, relieving angina symptoms. The clinical significance this inhibition in the treatment of angina symptoms is not yet confirmed. It has been shown to exert weak activity on L-type calcium channels. Some side effects of using ranolazine may include chest tightness, laboured breathing, and lightheadedness. Ranolazine is administered as an oral tablet.

Proteins
Voltage-dependent P/Q-type calcium channel subunit alpha-1A (CACNA1A, O00555); Voltage-dependent L-type calcium channel subunit beta-1 (CACNB1, Q02641); Voltage-dependent calcium channel subunit alpha-2/delta-2 (CACNA2D2, Q9NY47); Ryanodine receptor 2 (RYR2, Q92736); Tropomyosin alpha-1 chain (TPM1, P09493); Tropomyosin beta chain (TPM2, P07951); Sodium channel protein type 5 subunit alpha (SCN5A, Q14524); Potassium voltage-gated channel subfamily D member 3 (KCND3, Q9UK17); Kv channel-interacting protein 2 (KCNIP2, Q9NS61); Potassium voltage-gated channel subfamily E member 2 (KCNE2, Q9Y6J6); Potassium voltage-gated channel subfamily H member 2 (KCNH2, Q12809); Putative Dol-P-Glc:Glc(2)Man(9)GlcNAc(2)-PP-Dol alpha-1,2-glucosyltransferase (ALG10B, Q5I7T1); Potassium voltage-gated channel subfamily KQT member 1 (KCNQ1, P51787); Potassium voltage-gated channel subfamily E member 1 (KCNE1, P15382); ATP-binding cassette sub-family C member 8 (ABCC8, Q09428); ATP-sensitive inward rectifier potassium channel 8 (KCNJ8, Q15842); ATP-sensitive inward rectifier potassium channel 11 (KCNJ11, Q14654); ATP-binding cassette sub-family C member 9 (ABCC9, O60706); Inward rectifier potassium channel 2 (KCNJ2, P63252); Inward rectifier potassium channel 4 (KCNJ4, P48050); Potassium voltage-gated channel subfamily A member 5 (KCNA5, P22460); Disks large homolog 1 (DLG1, Q12959); G protein-activated inward rectifier potassium channel 1 (KCNJ3, P48549); G protein-activated inward rectifier potassium channel 4 (KCNJ5, P48544); Potassium channel subfamily K member 1 (KCNK1, O00180); Potassium/sodium hyperpolarization-activated cyclic nucleotide-gated channel 4 (HCN4, Q9Y3Q4); Voltage-dependent T-type calcium channel subunit alpha-1H (CACNA1H, O95180); Voltage-dependent T-type calcium channel subunit alpha-1G (CACNA1G, O43497); cAMP-dependent protein kinase catalytic subunit alpha (PRKACA, P17612); cAMP-dependent protein kinase type I-alpha regulatory subunit (PRKAR1A, P10644)

Compounds and other labels in the diagram
Calcium; Inhibition; Potassium; Ranolazine; Sodium; Troponin

References
PMID 29126136, PMID 24462341, PMID 25872749, PMID 21224931, PMID 15046072, PMID 8809036, PMID 11159936, PMID 21349352, PMID 23280837, PMID 28895081, PMID 11287421, PMID 10676964, PMID 11263977, PMID 11034315, PMID 11101505, PMID 15368194

Pathway: Ranolazine Action Pathway (SMP0126279, PW127868)